hypothetical protein (PA5257); also called hemY

Organism: Pseudomonas aeruginosa PAO1
Location: Outer Membrane Vesicle
General function: heme metabolic process
Specific function: protein binding